PFKFB4 (Homo sapiens): relations recorded in HumanCyc
The pairs below are inferred automatically from reactions and complexes. Any citations are for those, not for the pair itself.

PFKFB4 catalyses a step that follows the step catalysed by FBP1 [PMID 2837207, 3052289, 7574501, 8387495, 8830046, 9382095 and 4 more]; FBP2 [PMID 2837207, 3052289, 7574501, 8830046, 9382095, 9464277 and 3 more]; GNPDA1 [PMID 2837207, 3052289, 7574501, 8830046, 9438414, 9464277 and 5 more]; GNPDA2 [PMID 2837207, 3052289, 7574501, 8830046, 9438414, 9464277 and 5 more]; GPI [PMID 819039, 2241164, 8530082, 8830046, 19064002]; MPI [PMID 8830046]; TALDO1 [PMID 2837207, 3052289, 7574501, 8300619, 8830046, 9464277 and 4 more]; TKT [PMID 2837207, 3052289, 7574501, 8419340, 8830046, 9357955 and 3 more]; TKTL1 [PMID 8830046]; TKTL2 [PMID 8830046].
PFKFB4 catalyses a step that precedes the step catalysed by GFPT1 [PMID 1460020, 8830046, 10198162, 11842094]; GFPT2 [PMID 1460020, 8830046, 10198162, 11842094]; GNPDA1 [PMID 8830046]; GNPDA2 [PMID 8830046]; GPI [PMID 819039, 2241164, 8530082, 8830046, 19064002]; MPI [PMID 8830046]; PFKL [PMID 8830046, 22923583]; PFKM [PMID 4241008, 8830046]; PFKP [PMID 4241008, 8830046].